Nubp2 (MGI:MGI:1347072)
GO-CAM causal activity model. Organism: Mus musculus.

Annotated activities:
- Nubp2 has protein binding; input Kifc1 [PMID 16638812]
- Nubp2 has protein binding; input Nubp1 [PMID 16638812]
Other statements:
- Nubp2 (located in nucleus) [PMID 16638812]
- Nubp2 (located in spindle pole centrosome) [PMID 16638812]